Organism: Chloroflexus aurantiacus (strain ATCC 29364 / DSM 637 / Y-400-fl)

Sub-pathway: S-adenosyl-L-methionine from L-methionine
Step 1 of 1: S-adenosylmethionine synthase, gene metK (Chy400_3266), UniProt B9LBJ9, EC 2.5.1.6
  L-methionine + ATP + H2O = S-adenosyl-L-methionine + phosphate + diphosphate [RHEA:21080]
  Cofactors: Mg(2+), K(+)
  Location: Cytoplasm
  Evidence for the pathway: by sequence model

Pathway: S-adenosyl-L-methionine biosynthesis (amino-acid biosynthesis) in Chloroflexus aurantiacus (strain ATCC 29364 / DSM 637 / Y-400-fl).
